Glycolysis in Pyrobaculum arsenaticum (strain DSM 13514 / JCM 11321 / PZ6)

Class: Carbohydrate degradation

Sub-pathway: D-glyceraldehyde 3-phosphate from glycerone phosphate
Step 1 of 1: Triosephosphate isomerase, gene tpiA (Pars_0622), UniProt A4WIJ6, EC 5.3.1.1
  D-glyceraldehyde 3-phosphate = dihydroxyacetone phosphate [RHEA:18585]
  Location: Cytoplasm
  Evidence for the pathway: by sequence model

Sub-pathway: pyruvate from D-glyceraldehyde 3-phosphate
Step 1 of 5: Glyceraldehyde-3-phosphate dehydrogenase, gene gap (Pars_0743), UniProt A4WIW2, EC 1.2.1.59
  D-glyceraldehyde 3-phosphate + phosphate + NADP(+) = (2R)-3-phospho-glyceroyl phosphate + NADPH + H(+) [RHEA:10296]
  D-glyceraldehyde 3-phosphate + phosphate + NAD(+) = (2R)-3-phospho-glyceroyl phosphate + NADH + H(+) [RHEA:10300]
  Location: Cytoplasm
  Evidence for the pathway: by sequence model
Step 3 of 5: 2,3-bisphosphoglycerate-independent phosphoglycerate mutase, gene apgM (Pars_1540), UniProt A4WL27, EC 5.4.2.12
  (2R)-2-phosphoglycerate = (2R)-3-phosphoglycerate [RHEA:15901]
  Function: Catalyzes the interconversion of 2-phosphoglycerate and 3-phosphoglycerate.
  Evidence for the pathway: by sequence model
